Relations of Homo sapiens RPL7P16 in Comparative Toxicogenomics Database, through Pathway Commons

RPL7P16 is affected by sodium arsenite [PMID 34032870].